Ortholog: microRNA 204
KEGG ortholog K17166
Symbol: MIR204

Diseases
* Retinal dystrophy and iris coloboma with or without congenital cataract (H02290)

Functional classification
* KEGG Orthology (KO) > Brite Hierarchies > Protein families: signaling and cellular processes > Exosome
* KEGG Orthology (KO) > Brite Hierarchies > RNA family > Non-coding RNAs
* Exosome > Exosomal RNA > Exosomal RNA of hepatic cancer cells
* Non-coding RNAs > Other eukaryotic RNA > Micro RNA

Genes in model organisms
* Homo sapiens (human): MIR204
* Mus musculus (house mouse): Mir204, Mir211
* Rattus norvegicus (rat): Mir204
* Danio rerio (zebrafish): dre-mir-204-2, mir204-1, mir204-3

References
* Qiu YH et al. miR-204 inhibits epithelial to mesenchymal transition by targeting slug in intrahepatic cholangiocarcinoma cells. Cell Physiol Biochem 32:1331-41 (2013) PMID:24280681
